Sell (selectin, lymphocyte)
Mus musculus, PhosphoSitePlus regulatory sites

Protein type: Membrane protein, integral
UniProt: P18337

Modified sites with a known effect (1):
- S364 phosphorylation: RLKKGKKsQERMDDP | function: molecular association, regulation | protein binding: AP1M1 (disrupted) | note: Abolishes interaction with AP1M1 | PMID 28235798
